SynGO synapse annotation of Nrcam
GO-CAM causal activity model. Organism: Mus musculus.
Rationale: Fig. 5D and E, the double immunostaining showed colocalization of NrCAM (green) and Npn-2 (red) at numerous puncta (arrows) in confocal images of V1, layer 4 (P21) and dendritic spine puncta of pyramidal cells in V1, layer 4 (P21), labeled with EGFP by in utero electroporation and EGFP-positive, were labeled for both NrCAM and Npn2. Literal: "Double immunofluorescence staining showed colocalization of NrCAM and Npn-2 at numerous puncta in confocal images of mouse brain (P21) in sections of V1, layer 4, consistent with association studies in COS-7 cells (Fig. 5D). It was reported that Npn-2 colocalizes with PSD-95. In Figure 1C, NrCAM staining of puncta in V1, layer 4 (P21) overlapped with the postsynaptic marker PSD-95, while pyramidal cells labeled with EGFP by in utero electroporation showed punctate labeling at the tip of spines for both NrCAM and Npn2 (Fig. 5E). 9/11/2017 Pim - Based on the known transmembrane topology of the protein, the "integral component of ... membrane" term was chosen.. Experimental description: Immunostaining is performed in mice brain electroporated in utero with EGFP cDNA. Literal form M&M: "Immunostaining and EGFP expression. Mice were anesthetized with 1.25% Avertin and transcardially perfused with 0.9% heparin saline, followed by 4% PFA in PBS, and brains were removed at E16.5, P21, P27, or P60."
Gene products: Nrcam

Annotated activities:
1. activity of Nrcam [confocal microscopy, immunodetection assay: PMID 25143608]
   occurs in: postsynaptic membrane (part of glutamatergic synapse (part of cerebral cortex)) [PMID 25143608]